A drug

## Properties
- Formula: C15H22N2O2. HCl
- Exact mass: 298.1448
- Mol weight: 298.8083

## Efficacy
- Antiglaucoma, beta-Adrenergic receptor antagonist

## Targets
- ADRB

## Pathways of the targets
- Calcium signaling pathway (hsa04020)
- Neuroactive ligand-receptor interaction (hsa04080)
- Adrenergic signaling in cardiomyocytes (hsa04261)
- Salivary secretion (hsa04970)

## Interactions
- Drug interaction

## Class
- Cardiovascular agent
- DG01466  Adrenergic receptor antagonist
- DG01464  beta-Adrenergic receptor antagonist
- DG01461  beta1-Adrenergic receptor antagonist
- DG01462  beta2-Adrenergic receptor antagonist
- DG01463  beta3-Adrenergic receptor antagonist

This drug is Alprenoxime hydrochloride (USAN).
KEGG drug D02834

## Classification
- Target-based classification of drugs > G Protein-coupled receptors > Rhodopsin family > Adrenaline > ADRB

## Cross-references
- CAS: 121009-30-1
- PubChem: 17396991
- ChEMBL: CHEMBL2448147
- LigandBox: D02834
